Pathway: [NiFe] hydrogenase maturation
Organism: Escherichia coli (strain K12)

Class: Protein modification

Member: Hydrogenase maturation factor HybG, gene hybG (b2990), UniProt P0AAM7
  Function: Involved in the maturation of [NiFe] hydrogenases. Involved in the biosynthesis of the Fe(CN)(2)CO cofactor (PubMed:16412426). HybG delivers iron-bound CO(2) to HypD where reduction to CO probably occurs (PubMed:23851071). In complex with HypD, accepts the cyanide ligand generated by HypF and HypE, and also coordinates the carbon monoxide ligand (By similarity). Involved in the maturation of the hydrogenase 2. Also participates in the maturation of hydrogenase 1 (PubMed:11292801).
  Evidence for the pathway: curator inference
Member: Hydrogenase maturation factor HypC, gene hypC (b2728), UniProt P0AAM3
  Function: Involved in the maturation of [NiFe] hydrogenases. Involved in the biosynthesis of the Fe(CN)(2)CO cofactor (PubMed:15504408, PubMed:23022438). HypC delivers iron-bound CO(2) to HypD where reduction to CO probably occurs (PubMed:23851071). In complex with HypD, accepts the cyanide ligand generated by HypF and HypE, and also coordinates the carbon monoxide ligand (PubMed:15504408, PubMed:23022438). Involved in the maturation of the hydrogenase 3 (PubMed:10783387, PubMed:11292801). Also participates in the maturation of hydrogenase 1 (PubMed:11292801).
  Evidence for the pathway: curator inference
Member: Hydrogenase maturation factor HypD, gene hypD (b2729), UniProt P24192
  Cofactors: [4Fe-4S] cluster
  Function: Involved in the maturation of [NiFe] hydrogenases. Involved in the biosynthesis of the Fe(CN)(2)CO cofactor (PubMed:15504408, PubMed:23022438). HypD may act as a scaffold on which the Fe(CN)(2)CO cofactor is formed (PubMed:23597401). In complex with HypC, accepts the cyanide ligand generated by HypF and HypE, and also coordinates the carbon monoxide ligand (PubMed:15504408, PubMed:23022438). Required for the formation of all three hydrogenase isoenzymes (Probable).
  Evidence for the pathway: curator inference
Member: Carbamoyl dehydratase HypE, gene hypE (b2730), UniProt P24193, EC 4.2.1.-
  C-terminal S-carboxamide-L-cysteinyl-[HypE protein] + ATP = C-terminal S-cyanate-L-cysteinyl-[HypE protein] + ADP + phosphate + H(+) [RHEA:55644] PMID:12586941, PMID:15291820
  Evidence for the pathway: curator inference
Member: Carbamoyltransferase HypF, gene hypF (b2712), UniProt P30131, EC 6.2.-.-
  C-terminal L-cysteinyl-[HypE protein] + carbamoyl phosphate + ATP + H2O = C-terminal S-carboxamide-L-cysteinyl-[HypE protein] + AMP + phosphate + diphosphate + H(+) [RHEA:55636] PMID:12586941, PMID:15291820
  Evidence for the pathway: curator inference
